MNXR201401: reaction in the MetaNetX namespace

Reaction: PMF (MNXM01) [side 1] + methotrexate (MNXM1105979) [side 1] = PMF (MNXM01) [side 2] + methotrexate (MNXM1105979) [side 2]
Mass and charge balanced. Transport between compartments.
Compounds:
- PMF (MNXM01; mnx:PMF), H, charge 1, SMILES [H+]
- methotrexate (MNXM1105979; chebi:50681), C20H20N8O5, charge -2, SMILES CN(CC1=CN=C2N=C(N)N=C(N)C2=N1)C1=CC=C(C(=O)N[C@@H](CCC(=O)[O-])C(=O)[O-])C=C1

The same reaction in each source database:
- Rhea 70163: methotrexate(in) + H(+)(in) = methotrexate(out) + H(+)(out)
